Regulon: NiaR regulon
Species: Streptococcus mitis B6
Database: RegPrecise 3
Biological process: NAD biosynthesis
Effector: Niacin
Regulator family: NiaR
Regulator locus tag: smi_1197
Regulog: NiaR - Streptococcaceae
Regulator type: Transcription factor
Regulation mode: repressor
Size: 1 genes in 1 operons
Method: comparative genomics reconstruction; positions are relative to the first gene's start codon

Regulated operons:
Operon niaX
  Site: TACTAGTGTATATACAGTTAAA at -33 (score 6.5)
  niaX (smi_1196): Substrate-specific component NiaX of predicted niacin ECF transporter
